Candidate Homo sapiens genes, from OCR of the figure and alias matching: TCF15

Caption: Pinkish and sky-blue circles represent the symbiont and the insect, respectively. The enzymes are denoted as enzyme commission number (x.x.x.x) in green letters. EC means the enzyme combinations used at particular steps.
Paper: Whitefly Genome Expression Reveals Host-Symbiont Interaction in Amino Acid Biosynthesis. Santosh Kumar Upadhyay, et al. PLoS One. 2015;10(5):e0126751. PMC4441466, Fig 7
Pathway figure: Whitefly Genome Expression Reveals Host-Symbiont Interaction in Amino Acid Biosynthesis
